Disruption, Lysosome leads to Increase, Mitochondrial dysfunction
Key event relationship 993, AOP-Wiki
Upstream event: Disruption, Lysosome
Downstream event: Increase, Mitochondrial dysfunction

Taxa (evidence): human (high), mouse (moderate)
Life stages: All life stages
Sex: Unspecific

Part of:
- Endocytic lysosomal uptake leading to liver fibrosis (AOP 144)
- Endocytotic lysosomal uptake leads to intestinal barrier disruption (AOP 530)

Description:
Disrupted lysosomal membrane release the content of lysosomes including cathepsins. Cathepsins take part in activation of BH3-only proteins, which directly or indirectly activate pro-apoptic Bax and Bak proteins. Once activated Bax and Bak form dimers and higher order oligomers, in order to form pores in outer mitochondrial membrane and cause mitochondrial injury.
Many evidences suggest that lysosomal disruption usually precedes mitochondrial injury (Guicciardi et al., 2000; Brunk et al., 2001; Zhao et al. 2003; Droga-Mazovec et al., 2008), with lysosomal proteases inducing mitochondrial dysfunction.
Zhao and colleagues have also proposed the existence of a positive feed-back mechanism between lysosomal damage and mitochondrial damage, in which early lysosomal rupture causes mitochondrial rupture and leakage of mitochondrial proteins that increase lysosomal damage and consequent apoptosis (Zhao et al., 2000).
The pathway between lysosomal membrane permeabilization (LMP) and mitochondrial membrane permeabilization (MMP) is regulated principally by Bcl-2 family of proteins. The family is subdivided into anti-apoptotic multidomain proteins (such as Bcl-2, Bcl-xl, Bcl-W, Mcl-1 and A1), pro-apoptotic multidomain proteins (Bax and Bak) and pro-apoptotic BH3-only proteins (such as Bid, Puma, Noxa, Bim, Bad, and Bik) (Fletcher and Huang, 2006; Youle and Strasser, 2008).
Cathepsins, released after lysosomal damage, have a role in the cell death through the cleavage of BH3-only proteins, such as Bid, to generate active tBid (truncated Bid) (Blomgran et al., 2007; Cirman et al., 2004; Droga-Mazovec et al., 2008; Houseweart et al., 2003; Stoka et al., 2001) and by degradation of the anti-apoptotic Bcl-2 molecules Bcl-2, Bcl-xl and Mcl-1 (Blomgran et al., 2007; Droga-Mazovec et al., 2008). However it was shown that though Bid is not the only substrate of lysosomal enzymes that induce cytochrome c release, it is the major one (Stoka et al., 2001). Droga-Mazovec and colleagues showed that Bid is cleaved by cathepsins in human liver carcinoma cells (HepG2) (Droga-Mazovec et al., 2008), while other study showed that particularly cathepsin B is active in hepatocytes (Guicciardi et al., 2000).
Bid is also cleaved by caspase 8, which represents a link between extrinsic and intrinsic (mitochondrial) pathway (Li et al., 1998).
Activated BH3-only proteins continue to activate pro-apoptic proteins Bax and Bak. Sarosiek et al. observed that Bid preferentially activates Bak, while Bim activates Bax (Sarosiek et al., 2013). The activation of Bax and Bak occurs after LMP, but before mitochondrial release of cytochrome c and caspase-3 activation (Boya et al., 2003). Currently there are two models describing activation of Bax and Bak proteins and the role of anti-apoptic and pro-apoptic multidomain proteins in it. In the indirect model, Bax and Bak are sequestered and inactivated by anti-apoptotic Bcl-2 proteins. The binding of pro-apoptotic BH3-only proteins to these Bcl-2 proteins triggers the release of Bax and Bak. The direct model proposes that Bax and Bak are activated by direct binding of pro-apoptotic BH3-only proteins, called the activators (Bid, Bim or Puma). However, these activators are normally sequestered by anti-apoptotic Bcl-2 proteins. In order to release the activators, other BH3-only proteins, called senzitizers, neutralize anti-apoptotic Bcl-2 proteins (Brenner and Mak, 2009; Willis et al., 2007).
Bak and Bax go under major conformational changes after binding of BH3 only proteins (as reviewed by Westphal et al., 2014). Once activated Bak or Bax molecules bind reciprocally to form symmetric homodimers. It is thought that homodimers of Bak or Bax must then associate to higher order oligomers to porate the mitochondrial outer membrane (Uren et al., 2017). Heterodimers form only a minor population compared with homodimers (Dewson et al., 2012; Mikhailov et al., 2003).
Bak and Bax shallow insertion into the outer leaflet of mitochondrial membrane (Westphal et al., 2014; Oh KJ et al., 2010) may destabilize the lamellar structure of the bilayer to induce lipidic pores in mitochondrial membrane. This induces release of proteins from the space between inner and outer mitochondrial membrane (Newmeyer et al., 2003).

Biological plausibility:
In the last decade there is a growing body of evidences about the strong functional link between lysosomes and mitochondria that play an important role in physiology and pathology. The evidences also showed link between lysosomal and mitochondrial damage, and that lysosomal damage precedes mitochondrial injury.

Empirical evidence:
LMP after exposure to ciprofloxacine, norfloxacine and hydroxychloroquine is detected couple of hourse earlier that MMP (Boya et al., 2003). The same study proves that the cells with signs of MMP are sub-ensemple of the group of the cells with signs of LMP, not vice-versa. Also inhibition of LMP with Baf A1 – that inhibits lysosomal vacuolar H+ ATP-ase, prevented MMP, while inhibition of MMP in Bax/Bak double knocks out cells didn't prevent LMP. However, inhibition of MMP prevented LMP to cause manifestations of the cell death. All the evidences from this and other studies (such as Droga-Mazovec et al., 2008; Ghosh et al., 2011) prove that LMP lies upstream from MMP and causes it.
When isolated mitochondria are incubated with purified cathepsin B in the presence of cytolic extracts, a release of cytochrome c from mitochondria is detected (Guicciardi et al., 2000). The microinjection of cathepsin D to the cell causes cytochrome c release, capsases activation and apoptosis (Roberg et al., 2002).
It was shown that mice deficient of stefin B (major intracellular cathepsins inhibitor) developed spontaneous cerebellar apoptosis (Houseweart et al., 2003). Pepstatin A, an inhibitor of cathepsin D, was found to inhibit caspase-3-like proteolytic activity and to prevent apoptosis (Roberg et al., 1999). The treatment of the cells with cathepsin B and cathepsin D inhibitors, pepstatin A and E-64-d, decreased MMP and activation of caspases (Kagedal et al., 2001).
Cathepsin B directly cuts Bid and produces active tBid, while cathepsin B inhibitors z-FA-fmk and E-64-d block Bid activation in cells (Zhang et al., 2009; Blomgran et al., 2007). When cathepsin B silenced HeLa cells were treated with granulysin Bid degradation was blocked, same as cytochrome c and apoptosis inducing factor (AIF) release (Zhang et al., 2009).
Stoka et al. showed that incubation of rat mitochondria to uncleaved Bid resulted only in insignificant levels of cytochrome c release, while exposure to both uncleaved Bid and lysosomal extracts resulted in cytochrome c release (Stoka et al., 2001). Other studies confirmed necessity of tBid for cytochrome c release (Gross et al., 1999; Luo et al., 1998).
Bid knockout mouse embryonic fibroblasts (MEFs) and Bax/Bak deficient MEFs were more resistant to granulysin induced death compared to wild type, and they released less cytochrome c and AIF (Zhang et al., 2009; Lindsten et al., 2000). Bcl-2-overexpressed HeLa cells almost completely blocked the release of cytochrome c and AIF after granulysin treatment (Zhang et al., 2009). Overexpression of Bcl-2 is also suppressing oxidative stress induced apoptosis (Zhao et al., 2000).
Some studies stated that certain cell types such as hepatocytes appear to require a Bid in order to disrupt mitochondrial membrane, release cytochrome c and following steps to execute apoptosis (Korsmeyer et al., 2000). They also proved that BH3 domain of tBid was not required for targeting mitochondrial membrane but it is required for cytochrome c release.
Using specific inhibitors it was demonstrated that cytosolic cathepsin D triggers Bax activation and translocation to mitochondria, resulting release of AIF from mitochondria, and the apoptosis (Bidere et al., 2003).
Incubation of cleaved Bid with mitochondria promotes oligomerization of membrane bound Bak and cytochrome c release (Wei et al., 2000).
Bax/Bak double knockout MEFs didn't show MMP induced by ciprofloxacin, norfloxacin and hydroxychloroquine, while increased LMP was detected (Boya et al., 2003).
Incubation of Bax with isolated mitochondria resulted in cytochrome c release while Bcl-xl inhibits this release (Jurgensmeier et al., 1998)
The length of the core dimer of Bax or Bak is the approximate width of the mitochondrial outer membrane, and the bend observed in the structures may be accommodated by the curved edge of the pore (Uren et al., 2017).

Uncertainties and inconsistencies:
Repnik and colleagues showed that inhibition of cysteine cathepsins by E-64-d had little effect on LDH (cytosolic enzyme lactate dehydrogenase) release in medium in LLOMe treated cells (Repnik et al., 2017). They also detected that after exposure to LLOMe, cathepsins remain in lysosomes and are being degraded there which is in contradiction with most of the previous studies.
As stated earlier there are empirical evidences that incubation of cathepsin B with mitochondria and cytosolic factors increase mitochondrial permeabilization. However, in some studies pharmacological inhibition of cathepsin B, L and D didn't suppress Bid cleavage, suggesting that other lysosomal proteases might be responsible for Bid cleavage (Reiners et al., 2002).
The knockout of genes coding for cathepsins B, D, L and S failed to prevent induced MMP and cell death (Boya et al., 2003).
Housewert et al. showed that the amount of cerebellar granule cell apoptosis in cystatin B-deficient mice did not change when Bid was removed. This indicates that cathepsins can use other mechanisms to initiate apoptosis. They concluded that another molecule may partially substitute for Bid when it is missing (Housewert et al., 2003). Willis and colleagues showed that neither Bim nor Bid are necessary for apoptosis, as their absences didn't stop apoptosis or prevented Bax activation (Willis et al., 2007).
Some reports described Bax/Bak-independent mechanisms of cytochrome c release, involving either cyclosporine A sensitive mitochondrial membrane permeability (Wan et al., 2008) or a serine protease(s)-dependent mechanism (Mizuta et al., 2007).

Taxonomic applicability:
Murine (Stoka et al., 2001; Zhang et al., 2009; Lindsten et al., 2000)
Human (Boya et al., 2003; Cirman et al., 2004)

References:
Baixauli F, Acin-Perez R, Villarroya-Beltri C, Mazzeo C, Nunez-Andrade N, Gabande-Rodriguez E, Ledesma MD, Blázquez A, Martin MA, Falcón-Pérez JM, Redondo JM, Enríquez JA, Mittelbrunn M. Mitochondrial respiration controls lysosomal function during inflammatory T cell responses. Cell Metab. (2015) 22, 485–498.
Bidere N, Lorenzo HK, Carmona S, Laforge M, Harper F, Dumont C, Senik A. Cathepsin D triggers Bax activation, resulting in selective AIF relocation in T lymphocytes entering the early commitment phase to apoptosis. J. Biol. Chem. (2003) 278:31401–31411.
Blomgran R, Zheng L, Stendah O. Cathepsin-cleaved Bid promotes apoptosis in human neutrophils via oxidative stress-induced lysosomal membrane permeabilization, J. Leukoc. Biol. (2007) 81 1213–1223.
Boya P, Andreau K, Poncet D, Zamzami N, Perfettini JL, Metivier D, Ojcius DM, Jäättelä M, Kroemer G. Lysosomal membrane permeabilization induces cell death in a mitochondrion-dependent fashion. J. Exp. Med. (2003) 197:1323–1334.
Brenner D, Mak TW. Mitochondrial cell death effectors. Curr Opin Cell Biol. (2009) 21(6): 871–877.
Brunk UT, Dalen H, Roberg K, Hellquist HB. Photo-oxidative disruption of lysosomal membranes causes apoptosis of cultured human fibroblasts. Free Radicals Biol. Med. (1997) 23, 61 -626.
Cirman T, Orešić K, Mazovec GD, Turk V, Reed JC, Myers RM, Salvesen GS, Turk B. Selective disruption of lysosomes in HeLa cells triggers apoptosis mediated by cleavage of Bid by multiple papain-like lysosomal cathepsins, J. Biol. Chem. 279 (2004) 3578–3587.
Dewson G, Ma S, Frederick P, Hockings C, Tan I, Kratina T, Kluck RM. Bax dimerizes via a symmetric BH3:groove interface during apoptosis. Cell Death Differ. (2012) 19, 661–670.
Droga-Mazovec G, Bojič L, Petelin A, Ivanova S, Romih R, Repnik U, Salvesen GS, Stoka V, Turk V, Turk B. Cysteine cathepsins trigger caspase-dependent cell death through cleavage of bid and antiapoptotic Bcl-2 homologues, J. Biol. Chem. (2008) 283: 19140–19150.
Fernandez-Mosquera L, Diogo CV, Yambire KF, Santos GL, Luna Sanchez M, Benit P, Rustin P, Lopez LC, Milosevic I, Raimundo N. Acute and chronic mitochondrial respiratory chain deficiency differentially regulate lysosomal biogenesis. Sci. Rep. (2017) 7:45076.
Fletcher JI, Huang DC. BH3-only proteins: orchestrating cell death. Cell Death Differ. (2006) 13: 1268-1271.
Ghosh M, Carlsson F, Laskar A, Yuang XM, Li W. Lysosomal membrane permeabilization causes oxidative stress and ferritin induction in macrophages. FEBS Lett. (2011) 585(4): 623–629.
Gross A, Yin XM, Wang K, Wei MC, Jockel J, Milliman C, Erdjument-Bromage H, Tempst P, Korsmeyer SJ. Caspase cleaved BID targets mitochondrial and is required for cytochrome c release, while BCL-XL prevents this release but not tumor necrosis factor-R1/Fas death. J. Biol. Chem. (1999) 274: 1156 ± 1163.
Guicciardi ME, Deussing J, Miyoshi H, Bronk SF, Svingen PA, Peters C, Kaufmann SH, Gores GJ. Cathepsin B contributes to TNF-alpha-mediated hepatocyte apoptosis by promoting mitochondrial release of cytochrome c. J. Clin. Invest. (2000) 106:1127–1137.
Houseweart MK, Vilaythong A, Yin XM, Turk B, Noebels JL, Myers RM. Apoptosis caused by cathepsins does not require Bid signaling in an in vivo model of progressive myoclonus epilepsy (EPM1). Cell Death and Differentiation, (2003): 10(12), 1329-1335.
Jürgensmeier JM, Xie Z, Deveraux Q, Ellerby L, Bredesen D, Reed JC. Bax directly induces release of cytochrome c from isolated mitochondria. Proc Natl Acad Sci U S A. (1998) 95(9): 4997–5002.
Kagedal K, Zhao M, Svensson I, Brunk UT. Sphingosine-induced apoptosis is dependent on lysosomal proteases. The Biochemical journal. (2001) 359: 335-43.
Korsmeyer SJ, Wei MC, Saito M, Weiler S, Oh KJ, Schlesinger PH. Pro-apoptotic cascade activates BID, which oligomerizes BAK or BAX into pores that result in the release of cytochrome c. Cell Death Differ. (2000); 7(12): 1166–1173.
Li H, Zhu H, Xu CJ, Yuan J. Cleavage of BID by caspase 8 mediates the mitochondrial damage in the Fas pathway of apoptosis. Cell. (1998) 94(4): 491–501.
Lindsten T, Ross AJ, King A, Zong WX, Rathmell JC, Shiels HA, Ulrich E, Waymire KG, Mahar P, Frauwirth K, Chen Y, Wei M, Eng VM, Adelman DM, Simon MC, Ma A, Golden JA, Evan G, Korsmeyer SJ, MacGregor GR, Thompson CB. The combined functions of proapoptotic Bcl-2 family members bak and bax are essential for normal development of multiple tissues. Mol. Cell. (2000) 6: 1389–1399.
Luo X, Budihardjo I, Zou H, Slaughter C, Wang X. Bid, aBcl2 interacting protein, mediates cytochrome c release from mitochondria in response to activation of cell surface death receptors. Cell (1998) 94: 481 - 490.
Mikhailov V, Mikhailova M, Degenhardt K, Venkatachalam MA, White E, Saikumar P. Association of Bax and Bak homo-oligomers in mitochondria. Bax requirement for Bak reorganization and cytochrome c release. J. Biol. Chem. (2003) 278: 5367–5376.
Mizuta T, Shimizu S, Matsuoka Y, Nakagawa T, Tsujimoto Y. A Bax/Bak-independent mechanism of cytochrome c release. J. Biol. Chem. (2007) 282, 16623–16630.
Newmeyer DD, Ferguson-Miller S. Mitochondria: releasing power for life and unleashing the machineries of death. Cell (2003) 112: 481–490.
Oh KJ, Singh P, Lee K, Foss K, Lee S, Park M, Lee S, Aluvila S, Park M, Singh P, Kim RS, Symersky J, Walters DE. Conformational Changes in BAK, a Pore-forming Proapoptotic Bcl-2 Family Member, upon Membrane Insertion and Direct Evidence for the Existence of BH3-BH3 Contact Interface in BAK Homo-oligomers. The Journal of Biological Chemistry. (2010) 285(37):28924-28937.
Palmieri M, Impey S, Kang H, di Ronza A, Pelz C, Sardiello M, Ballabio A. Characterization of the CLEAR network reveals an integrated control of cellular clearance pathways. Hum. Mol. Genet. (2011). 20: 3852–3866.
Reiners J, Caruso J, Mathieu P, Chelladurai B, Yin X-M, Kessel D. Release of cytochrome c and activation of pro-caspase-9 following lysosomal photodamage involves bid cleavage. Cell death and differentiation. (2002) 9(9):934-944.
Repnik U, Borg Distefano M, Speth MT, Ng MYW, Progida C, Hoflack B, Gruenberg J, Griffiths G. L-leucyl-L-leucine methyl ester does not release cysteine cathepsins to the cytosol but inactivates them in transiently permeabilized lysosomes. J. Cell Sci. (2017) 130: 3124–3140.
Roberg K, Johansson U, Ollinger K. Lysosomal release of cathepsin D precedes relocation of cytochrome c and loss of mitochondrial transmembrane potential during apoptosis induced by oxidative stress. Free Radic Biol Med. (1999) 27(11-12): 1228–1237.
Roberg K, Kagedal K, Ollinger K. Microinjection of cathepsin d induces caspase-dependent apoptosis in fibroblasts. Am. J. Pathol. (2002) 161:89–96.
Sarosiek KA, Chi X, Bachman JA, Sims JJ, Montero J, Patel L, Flanagan A, Andrews DW, Sorger P, Letai A. BID preferentially activates BAK while BIM preferentially activates BAX, affecting chemotherapy response Mol Cell. Mol Cell. (2013) 51(6): 751–765.
Settembre C, Zoncu R, Medina DL, Vetrini F, Erdin S, Huynh T, Ferron M, Karsenty G, Vellard MC, Facchinetti V, Sabatini DM, Ballabio A. A lysosome-to-nucleus signalling mechanism senses and regulates the lysosome via mTOR and TFEB. EMBO J. (2012) 31, 1095–1108.
Stoka V, Turk B, Schendel SL, Kim TH, Cirman T, Snipas SL, Ellerby LM, Bredesen D, Freeze H, Abrahamson M, BroÈmme D, Krajewski S, Reed JC, Yin XM, Turk V, Salvesen GS. Lysosomal protease pathways to apoptosis: cleavage of Bid, not pro-caspases, is the most likely route. J. Biol. Chem. )2001) 276: 3149 - 3157.
Uren RT, Iyer S, Kluck RM. Pore formation by dimeric Bak and Bax: an unusual pore? Philosophical Transactions of the Royal Society B: Biological Sciences. (2017) 372(1726):20160218.
Wan KF, Chan S-L, Sukumaran SK, Lee M-C, Yu VC. Chelerythrine Induces Apoptosis through a Bax/Bak-independent Mitochondrial Mechanism. The Journal of Biological Chemistry. (2008) 283(13):8423-8433.
Wei MC, Lindsten T, Mootha VK, Weiler S, Gross A, Ashiya M, Thompson CB, Korsmeyer SJ. tBID, a membrane targeted death ligand, oligomerizes BAK to release cytochrome c. Genes Dev. (2000) 14: 2060 -2071.
Westphal D, Kluck RM, Dewson G. Building blocks of the apoptotic pore: how Bax and Bak are activated and oligomerize during apoptosis. Cell Death Differ. (2014) 21: 196–205.
Willis SN, Fletcher JI, Kaufmann T, van Delft MF, Chen L, Czabotar PE, Ierino H, Lee EF, Fairlie WD, Philippe Bouillet, Strasser A, Kluck RM, Adams JM, Huang DCS. Apoptosis initiated when BH3 ligands engage multiple Bcl-2 homologs, not Bax or Bak. Science. (2007) 315(5813): 856–859.
Youle RJ, Strasser A. The BCL-2 protein family: opposing activities that mediate cell death. Nat Rev Mol Cell Biol. (2008) 9(1): 47–59.
Zhang H, Zhong C, Shi L, Guo Y, Fan Z. Granulysin induces cathepsin B release from lysosomes of target tumor cells to attack mitochondria through processing of bid leading to Necroptosis. J Immunol. (2009) 182(11): 6993–7000.
Zhao M, Eaton J W, Brunk UT. Protection against oxidantmediated lysosomal rupture: a new anti-apoptotic activity of Bcl-2? FEBS Lett. (2000) 485: 104–108.
Zhao M, Antunes F, Eaton JW, Brunk UT. Lysosomal enzymes promote mitochondrial oxidant production, cytochrome c release and apoptosis. Eur. J. Biochem. (2003) 270: 3778–3786.